Reactions and enzymes of one metabolic pathway
1. 3 Malonyl-CoA + 3-hydroxybenzoyl-CoA = 4 CoA + 2,3',4,6-tetrahydroxybenzophenone + 3 CO2
   enzyme: 2,3',4,6-tetrahydroxybenzophenone synthase (EC 2.3.1.151)
   note: natural substrates
   ids: KEGG R04709; MetaCyc 2.3.1.151-RXN; BRENDA BR1627
2. ATP + 3-hydroxybenzoate + CoA = AMP + diphosphate + 3-hydroxybenzoyl-CoA
   enzyme: medium-chain acyl-CoA ligase (EC 6.2.1.2) [Homo sapiens ACSM2A, ACSM2B, ACSF2, ACSL3, ACSL6, ACSM1, ACSM3, ACSM4, ACSM5, ACSM6; Mus musculus Acsf2, Acsl3, Acsl6, Acsm1, Acsm2, Acsm3, Acsm4, Acsm5; Arabidopsis thaliana AAE11, AAE7]; 3-hydroxybenzoate-CoA ligase (EC 6.2.1.37)
   note: natural substrates
   ids: MetaCyc RXN-7488; SABIO-RK 13784; BRENDA BR49653
3. 2,3,4,6-tetrahydroxybenzophenone + NADPH + dioxygen = 1,3,5-trihydroxyxanthone + NADP+ + H2O
   enzyme: no enzyme assigned
   note: natural substrates
   ids: MetaCyc RXN-7484
4. H+ + 1,3,5-trihydroxyxanthone + NADPH + dioxygen = 1,3,5,8-tetrahydroxyxanthone + NADP+ + H2O
   enzyme: no enzyme assigned
   note: natural substrates
   ids: MetaCyc RXN-7486
5. H+ + 1,3,5-trihydroxyxanthone + NADPH + dioxygen = 1,3,5,6-tetrahydroxyxanthone + NADP+ + H2O
   enzyme: no enzyme assigned
   note: natural substrates
   ids: MetaCyc RXN-7487
Gene names in square brackets are Swiss-Prot proteins with that EC number.

Pathway: tetrahydroxyxanthone biosynthesis (from 3-hydroxybenzoate) (MetaCyc pathway; reactions matched in BKMS-react)